bisphenol A degradation

Organisms with evidence: Sphingobium indicum BiD32, Aromatoleum aromaticum EbN1, Pseudomonas sp. CBS3, Pseudomonas putida, Marinomonas mediterranea MMB-1, Hormoscilla spongeliae SP12, Pseudomonas fluorescens
Source: MetaCyc
The source copy stores no step order; order and directions below are inferred from shared metabolites.

Reaction steps:
1. bisphenol A + oxygen + NADPH + H+ => 1,2-bis(4-hydroxyphenyl)-2-propanol + NADP+ + H2O (EC 1.14.13.M17; RXN-17421)
   enzyme: bisphenol A hydroxylase [Sphingobium indicum BiD32], encoded by EBBID32_42220 (N1MWA7)
2. 1,2-bis(4-hydroxyphenyl)-2-propanol => 4,4'-(1E)-prop-1-ene-1,2-diyldiphenol + H2O (EC 4.2.1.-; RXN-17422)
   no enzyme is linked to this step in the database
3. 4,4'-(1E)-prop-1-ene-1,2-diyldiphenol + H2O + oxygen => S-1-(4-hydroxyphenyl)-ethanol + 4-hydroxybenzoate + H+ (RXN-17423)
   no enzyme is linked to this step in the database
4. S-1-(4-hydroxyphenyl)-ethanol + NAD+ => 4-hydroxyacetophenone + NADH + H+ (EC 1.1.1.-; RXN-9832)
   enzyme: S-1-(4-hydroxyphenyl)-ethanol dehydrogenase [Aromatoleum aromaticum], encoded by ebA309 (Q5P8S6)
   enzyme: cyclohexanol dehydrogenase [Aromatoleum aromaticum], encoded by chnA (Q5P8S7)
5. 4-hydroxybenzoate + oxygen + NADPH + H+ => protocatechuate + H2O + NADP+ (EC 1.14.13.2; 4-HYDROXYBENZOATE-3-MONOOXYGENASE-RXN)
   enzyme: 4-hydroxybenzoate hydroxylase [Pseudomonas sp. CBS3], encoded by pobA (A5JTM8)
   enzyme: p-hydroxybenzoate hydroxylase [Pseudomonas putida], encoded by pobA (Q9R9T1); cofactors: FAD; inhibited by 4-fluorobenzoate (noncompetitive), 4-aminobenzoate (noncompetitive), protocatechuate (noncompetitive), salicylate (noncompetitive), iodoacetate, p-hydroxymercuribenzoate, 3-hydroxybenzoate (noncompetitive), benzoate (noncompetitive)
   enzyme: 4-hydroxybenzoate 3-monooxygenase [Marinomonas mediterranea MMB-1], encoded by pobA (F2JUE7)
   enzyme: 4-hydroxybenzoate 3-monooxygenase [Hormoscilla spongeliae SP12], encoded by bmp12 (A0A1S6M1N0)
   enzyme: p-hydroxybenzoate hydroxylase [Pseudomonas fluorescens], encoded by pobA (P00438); cofactors: FAD; inhibited by 4-hydroxybenzaldehyde (competitive), 4-coumarate (competitive), chloride, iodide, 4-aminobenzoate (competitive)
   follows step 3

Genes (5): EBBID32_42220, ebA309, chnA, pobA, bmp12

Identifier: PWY-7757
Pathway class: Phenolic Compound Degradation
Expected taxonomic range: Bacteria
